gfra2a (ZFIN:ZDB-GENE-040630-1)
GO-CAM causal activity model. Organism: Danio rerio.

Annotated activities:
- gfra2a acts causally upstream of or within enteric nervous system development [PMID 14660438]